diethyl phthalate (part 4 of 7)
Mus musculus, Comparative Toxicogenomics Database, MeSH C007379

- [bisphenol A co-treated with Diethylhexyl Phthalate co-treated with Dibutyl Phthalate co-treated with butylbenzyl phthalate co-treated with diethyl phthalate co-treated with di-n-octyl phthalate co-treated with diisodecyl phthalate co-treated with diisononyl phthalate] results in decreased expression of IL13 mRNA (PMID 35739755)
- [diethyl phthalate co-treated with Diethylhexyl Phthalate co-treated with Dibutyl Phthalate co-treated with diisobutyl phthalate co-treated with diisononyl phthalate co-treated with butylbenzyl phthalate] affects the expression of and affects the secretion of IL13 protein (PMID 38954831)
- [diethyl phthalate co-treated with Dibutyl Phthalate co-treated with diisobutyl phthalate co-treated with Diethylhexyl Phthalate co-treated with butylbenzyl phthalate co-treated with diisononyl phthalate] results in increased expression of IL1B mRNA (PMID 37021957)
- [bisphenol A co-treated with Diethylhexyl Phthalate co-treated with Dibutyl Phthalate co-treated with butylbenzyl phthalate co-treated with diethyl phthalate co-treated with di-n-octyl phthalate co-treated with diisodecyl phthalate co-treated with diisononyl phthalate] results in decreased expression of IL4 mRNA (PMID 35739755)
- [bisphenol A co-treated with Diethylhexyl Phthalate co-treated with Dibutyl Phthalate co-treated with butylbenzyl phthalate co-treated with diethyl phthalate co-treated with di-n-octyl phthalate co-treated with diisodecyl phthalate co-treated with diisononyl phthalate] results in increased expression of IL6 mRNA (PMID 35739755)
- [diethyl phthalate co-treated with Diethylhexyl Phthalate co-treated with diisononyl phthalate co-treated with Dibutyl Phthalate co-treated with diisobutyl phthalate co-treated with butylbenzyl phthalate] affects the expression of INPP5J mRNA (PMID 39150890)
- [diethyl phthalate co-treated with Diethylhexyl Phthalate co-treated with diisononyl phthalate co-treated with Dibutyl Phthalate co-treated with diisobutyl phthalate co-treated with butylbenzyl phthalate] affects the expression of IRF2BP2 mRNA (PMID 39150890)
- [diethyl phthalate co-treated with Diethylhexyl Phthalate co-treated with diisononyl phthalate co-treated with Dibutyl Phthalate co-treated with diisobutyl phthalate co-treated with butylbenzyl phthalate] affects the expression of IRGM1 mRNA (PMID 39150890)
- [diethyl phthalate co-treated with Diethylhexyl Phthalate co-treated with diisononyl phthalate co-treated with Dibutyl Phthalate co-treated with diisobutyl phthalate co-treated with butylbenzyl phthalate] affects the expression of IRGM2 mRNA (PMID 39150890)
- [diethyl phthalate co-treated with Diethylhexyl Phthalate co-treated with diisononyl phthalate co-treated with Dibutyl Phthalate co-treated with diisobutyl phthalate co-treated with butylbenzyl phthalate] affects the expression of IRGQ mRNA (PMID 39150890)
- diethyl phthalate affects the expression of and affects the phosphorylation of IRS1 protein (PMID 32129097)
- [diethyl phthalate co-treated with Diethylhexyl Phthalate co-treated with diisononyl phthalate co-treated with Dibutyl Phthalate co-treated with diisobutyl phthalate co-treated with butylbenzyl phthalate] affects the expression of ISG15 mRNA (PMID 39150890)
- [diethyl phthalate co-treated with Diethylhexyl Phthalate co-treated with diisononyl phthalate co-treated with Dibutyl Phthalate co-treated with diisobutyl phthalate co-treated with butylbenzyl phthalate] affects the expression of ITGA11 mRNA (PMID 39150890)
- [diethyl phthalate co-treated with Diethylhexyl Phthalate co-treated with diisononyl phthalate co-treated with Dibutyl Phthalate co-treated with diisobutyl phthalate co-treated with butylbenzyl phthalate] affects the expression of ITGA2 mRNA (PMID 39150890)
- [diethyl phthalate co-treated with Diethylhexyl Phthalate co-treated with diisononyl phthalate co-treated with Dibutyl Phthalate co-treated with diisobutyl phthalate co-treated with butylbenzyl phthalate] affects the expression of ITGA7 mRNA (PMID 39150890)
- [diethyl phthalate co-treated with Diethylhexyl Phthalate co-treated with diisononyl phthalate co-treated with Dibutyl Phthalate co-treated with diisobutyl phthalate co-treated with butylbenzyl phthalate] affects the expression of ITGB3 mRNA (PMID 39150890)
- [diethyl phthalate co-treated with Diethylhexyl Phthalate co-treated with diisononyl phthalate co-treated with Dibutyl Phthalate co-treated with diisobutyl phthalate co-treated with butylbenzyl phthalate] affects the expression of ITIH5 mRNA (PMID 39150890)
- [diethyl phthalate co-treated with Diethylhexyl Phthalate co-treated with diisononyl phthalate co-treated with Dibutyl Phthalate co-treated with diisobutyl phthalate co-treated with butylbenzyl phthalate] affects the expression of ITPRIP mRNA (PMID 39150890)
- [diethyl phthalate co-treated with Diethylhexyl Phthalate co-treated with diisononyl phthalate co-treated with Dibutyl Phthalate co-treated with diisobutyl phthalate co-treated with butylbenzyl phthalate] affects the expression of JAG1 mRNA (PMID 39150890)
- [diethyl phthalate co-treated with Diethylhexyl Phthalate co-treated with diisononyl phthalate co-treated with Dibutyl Phthalate co-treated with diisobutyl phthalate co-treated with butylbenzyl phthalate] affects the expression of JUNB mRNA (PMID 39150890)
- [diethyl phthalate co-treated with Diethylhexyl Phthalate co-treated with diisononyl phthalate co-treated with Dibutyl Phthalate co-treated with diisobutyl phthalate co-treated with butylbenzyl phthalate] affects the expression of KANK4 mRNA (PMID 39150890)
- [diethyl phthalate co-treated with Diethylhexyl Phthalate co-treated with diisononyl phthalate co-treated with Dibutyl Phthalate co-treated with diisobutyl phthalate co-treated with butylbenzyl phthalate] affects the expression of KBTBD11 mRNA (PMID 39150890)
- [diethyl phthalate co-treated with Diethylhexyl Phthalate co-treated with diisononyl phthalate co-treated with Dibutyl Phthalate co-treated with diisobutyl phthalate co-treated with butylbenzyl phthalate] affects the expression of KCTD10 mRNA (PMID 39150890)
- [diethyl phthalate co-treated with Diethylhexyl Phthalate co-treated with diisononyl phthalate co-treated with Dibutyl Phthalate co-treated with diisobutyl phthalate co-treated with butylbenzyl phthalate] affects the expression of KCTD11 mRNA (PMID 39150890)
- [diethyl phthalate co-treated with Diethylhexyl Phthalate co-treated with diisononyl phthalate co-treated with Dibutyl Phthalate co-treated with diisobutyl phthalate co-treated with butylbenzyl phthalate] affects the expression of KDELR3 mRNA (PMID 39150890)
- [diethyl phthalate co-treated with Diethylhexyl Phthalate co-treated with diisononyl phthalate co-treated with Dibutyl Phthalate co-treated with diisobutyl phthalate co-treated with butylbenzyl phthalate] affects the expression of KIF5C mRNA (PMID 39150890)
- [diethyl phthalate co-treated with Diethylhexyl Phthalate co-treated with diisononyl phthalate co-treated with Dibutyl Phthalate co-treated with diisobutyl phthalate co-treated with butylbenzyl phthalate] affects the expression of KLF11 mRNA (PMID 39150890)
- [diethyl phthalate co-treated with Diethylhexyl Phthalate co-treated with diisononyl phthalate co-treated with Dibutyl Phthalate co-treated with diisobutyl phthalate co-treated with butylbenzyl phthalate] affects the expression of KMT5A mRNA (PMID 39150890)
- [diethyl phthalate co-treated with Diethylhexyl Phthalate co-treated with diisononyl phthalate co-treated with Dibutyl Phthalate co-treated with diisobutyl phthalate co-treated with butylbenzyl phthalate] affects the expression of KRT18 mRNA (PMID 39150890)
- [diethyl phthalate co-treated with Diethylhexyl Phthalate co-treated with diisononyl phthalate co-treated with Dibutyl Phthalate co-treated with diisobutyl phthalate co-treated with butylbenzyl phthalate] affects the expression of LAPTM5 mRNA (PMID 39150890)
- [diethyl phthalate co-treated with Diethylhexyl Phthalate co-treated with diisononyl phthalate co-treated with Dibutyl Phthalate co-treated with diisobutyl phthalate co-treated with butylbenzyl phthalate] affects the expression of LATS2 mRNA (PMID 39150890)
- [diethyl phthalate co-treated with Diethylhexyl Phthalate co-treated with Dibutyl Phthalate co-treated with diisobutyl phthalate co-treated with diisononyl phthalate co-treated with butylbenzyl phthalate] results in decreased secretion of LCN2 protein (PMID 38954831)
- [bisphenol A co-treated with Diethylhexyl Phthalate co-treated with Dibutyl Phthalate co-treated with butylbenzyl phthalate co-treated with diethyl phthalate co-treated with di-n-octyl phthalate co-treated with diisodecyl phthalate co-treated with diisononyl phthalate] results in increased expression of LDLR mRNA (PMID 35739755)
- [diethyl phthalate co-treated with Diethylhexyl Phthalate co-treated with Dibutyl Phthalate co-treated with diisobutyl phthalate co-treated with diisononyl phthalate co-treated with butylbenzyl phthalate] results in decreased secretion of LEP protein (PMID 38954831)
- [diethyl phthalate co-treated with Diethylhexyl Phthalate co-treated with diisononyl phthalate co-treated with Dibutyl Phthalate co-treated with diisobutyl phthalate co-treated with butylbenzyl phthalate] affects the expression of LGR4 mRNA (PMID 39150890)
- [diethyl phthalate co-treated with Diethylhexyl Phthalate co-treated with diisononyl phthalate co-treated with Dibutyl Phthalate co-treated with diisobutyl phthalate co-treated with butylbenzyl phthalate] affects the expression of LGR6 mRNA (PMID 39150890)
- [bisphenol A co-treated with Diethylhexyl Phthalate co-treated with diethyl phthalate co-treated with diisononyl phthalate co-treated with di-n-octyl phthalate co-treated with Dibutyl Phthalate co-treated with butylbenzyl phthalate co-treated with diisodecyl phthalate] results in increased secretion of LHB protein (PMID 37364641)
- [diethyl phthalate co-treated with Dibutyl Phthalate co-treated with Diethylhexyl Phthalate co-treated with butylbenzyl phthalate co-treated with diisobutyl phthalate co-treated with diisononyl phthalate] results in decreased secretion of LHB protein (PMID 37839492)
- [diethyl phthalate co-treated with Diethylhexyl Phthalate co-treated with diisononyl phthalate co-treated with Dibutyl Phthalate co-treated with diisobutyl phthalate co-treated with butylbenzyl phthalate] affects the expression of LIPE mRNA (PMID 39150890)
- [diethyl phthalate co-treated with Diethylhexyl Phthalate co-treated with diisononyl phthalate co-treated with Dibutyl Phthalate co-treated with diisobutyl phthalate co-treated with butylbenzyl phthalate] affects the expression of LPCAT1 mRNA (PMID 39150890)
- [diethyl phthalate co-treated with Diethylhexyl Phthalate co-treated with diisononyl phthalate co-treated with Dibutyl Phthalate co-treated with diisobutyl phthalate co-treated with butylbenzyl phthalate] affects the expression of LPIN1 mRNA (PMID 39150890)
- [diethyl phthalate co-treated with Diethylhexyl Phthalate co-treated with Dibutyl Phthalate co-treated with diisononyl phthalate co-treated with diisobutyl phthalate co-treated with butylbenzyl phthalate] results in increased expression of LPL mRNA (PMID 30768133)
- [diethyl phthalate co-treated with Diethylhexyl Phthalate co-treated with diisononyl phthalate co-treated with Dibutyl Phthalate co-treated with diisobutyl phthalate co-treated with butylbenzyl phthalate] affects the expression of LPL mRNA (PMID 39150890)
- [diethyl phthalate co-treated with Diethylhexyl Phthalate co-treated with diisononyl phthalate co-treated with Dibutyl Phthalate co-treated with diisobutyl phthalate co-treated with butylbenzyl phthalate] affects the expression of LRATD1 mRNA (PMID 39150890)
- [diethyl phthalate co-treated with Diethylhexyl Phthalate co-treated with diisononyl phthalate co-treated with Dibutyl Phthalate co-treated with diisobutyl phthalate co-treated with butylbenzyl phthalate] affects the expression of LRG1 mRNA (PMID 39150890)
- [diethyl phthalate co-treated with Diethylhexyl Phthalate co-treated with diisononyl phthalate co-treated with Dibutyl Phthalate co-treated with diisobutyl phthalate co-treated with butylbenzyl phthalate] affects the expression of LRTM2 mRNA (PMID 39150890)
- [bisphenol A co-treated with Diethylhexyl Phthalate co-treated with Dibutyl Phthalate co-treated with butylbenzyl phthalate co-treated with diethyl phthalate co-treated with di-n-octyl phthalate co-treated with diisodecyl phthalate co-treated with diisononyl phthalate] results in increased expression of LSS mRNA (PMID 35739755)
- [diethyl phthalate co-treated with Diethylhexyl Phthalate co-treated with diisononyl phthalate co-treated with Dibutyl Phthalate co-treated with diisobutyl phthalate co-treated with butylbenzyl phthalate] affects the expression of MAFK mRNA (PMID 39150890)
- [diethyl phthalate co-treated with Diethylhexyl Phthalate co-treated with diisononyl phthalate co-treated with Dibutyl Phthalate co-treated with diisobutyl phthalate co-treated with butylbenzyl phthalate] affects the expression of MAGEE1 mRNA (PMID 39150890)
- [diethyl phthalate co-treated with Diethylhexyl Phthalate co-treated with diisononyl phthalate co-treated with Dibutyl Phthalate co-treated with diisobutyl phthalate co-treated with butylbenzyl phthalate] affects the expression of MAP2 mRNA (PMID 39150890)
- [bisphenol A co-treated with Diethylhexyl Phthalate co-treated with Dibutyl Phthalate co-treated with butylbenzyl phthalate co-treated with diethyl phthalate co-treated with di-n-octyl phthalate co-treated with diisodecyl phthalate co-treated with diisononyl phthalate] results in increased expression of MAPK1 protein (PMID 35739755)
- [bisphenol A co-treated with Diethylhexyl Phthalate co-treated with diethyl phthalate co-treated with diisononyl phthalate co-treated with di-n-octyl phthalate co-treated with Dibutyl Phthalate co-treated with butylbenzyl phthalate co-treated with diisodecyl phthalate] results in increased phosphorylation of MAPK1 protein (PMID 37364641)
- [bisphenol A co-treated with Diethylhexyl Phthalate co-treated with diethyl phthalate co-treated with diisononyl phthalate co-treated with di-n-octyl phthalate co-treated with Dibutyl Phthalate co-treated with butylbenzyl phthalate co-treated with diisodecyl phthalate] results in increased expression of MAPK14 protein (PMID 37364641)
- [bisphenol A co-treated with Diethylhexyl Phthalate co-treated with Dibutyl Phthalate co-treated with butylbenzyl phthalate co-treated with diethyl phthalate co-treated with di-n-octyl phthalate co-treated with diisodecyl phthalate co-treated with diisononyl phthalate] results in increased expression of MAPK3 protein (PMID 35739755)
- [bisphenol A co-treated with Diethylhexyl Phthalate co-treated with diethyl phthalate co-treated with diisononyl phthalate co-treated with di-n-octyl phthalate co-treated with Dibutyl Phthalate co-treated with butylbenzyl phthalate co-treated with diisodecyl phthalate] results in increased phosphorylation of MAPK3 protein (PMID 37364641)
- diethyl phthalate results in increased expression of and results in increased phosphorylation of MAPK8 protein (PMID 37942807)
- [diethyl phthalate co-treated with Diethylhexyl Phthalate co-treated with diisononyl phthalate co-treated with Dibutyl Phthalate co-treated with diisobutyl phthalate co-treated with butylbenzyl phthalate] affects the expression of MAPRE3 mRNA (PMID 39150890)
- [diethyl phthalate co-treated with Diethylhexyl Phthalate co-treated with diisononyl phthalate co-treated with Dibutyl Phthalate co-treated with diisobutyl phthalate co-treated with butylbenzyl phthalate] affects the expression of MBOAT1 mRNA (PMID 39150890)
- [diethyl phthalate co-treated with Diethylhexyl Phthalate co-treated with diisononyl phthalate co-treated with Dibutyl Phthalate co-treated with diisobutyl phthalate co-treated with butylbenzyl phthalate] affects the expression of MBOAT7 mRNA (PMID 39150890)
- [diethyl phthalate co-treated with Dibutyl Phthalate co-treated with butylbenzyl phthalate co-treated with diisodecyl phthalate co-treated with bis(2-propylheptyl)phthalate co-treated with bisphenol A co-treated with 3,5,6-trichloro-2-pyridinol co-treated with 3-phenoxybenzoic acid co-treated with Dichlorodiphenyl Dichloroethylene] results in decreased expression of MC2R mRNA (PMID 32518293)
- [diethyl phthalate co-treated with Diethylhexyl Phthalate co-treated with diisononyl phthalate co-treated with Dibutyl Phthalate co-treated with diisobutyl phthalate co-treated with butylbenzyl phthalate] affects the expression of MCCC1 mRNA (PMID 39150890)
- [diethyl phthalate co-treated with Diethylhexyl Phthalate co-treated with diisononyl phthalate co-treated with Dibutyl Phthalate co-treated with diisobutyl phthalate co-treated with butylbenzyl phthalate] affects the expression of ME3 mRNA (PMID 39150890)
- [diethyl phthalate co-treated with Diethylhexyl Phthalate co-treated with diisononyl phthalate co-treated with Dibutyl Phthalate co-treated with diisobutyl phthalate co-treated with butylbenzyl phthalate] affects the expression of MEX3B mRNA (PMID 39150890)
- [diethyl phthalate co-treated with Diethylhexyl Phthalate co-treated with diisononyl phthalate co-treated with Dibutyl Phthalate co-treated with diisobutyl phthalate co-treated with butylbenzyl phthalate] affects the expression of MFSD4A mRNA (PMID 39150890)
- [diethyl phthalate co-treated with Diethylhexyl Phthalate co-treated with diisononyl phthalate co-treated with Dibutyl Phthalate co-treated with diisobutyl phthalate co-treated with butylbenzyl phthalate] results in increased expression of MGLL mRNA (PMID 39150890)
- [diethyl phthalate co-treated with Diethylhexyl Phthalate co-treated with diisononyl phthalate co-treated with Dibutyl Phthalate co-treated with diisobutyl phthalate co-treated with butylbenzyl phthalate] affects the expression of MGST1 mRNA (PMID 39150890)
- [diethyl phthalate co-treated with Diethylhexyl Phthalate co-treated with diisononyl phthalate co-treated with Dibutyl Phthalate co-treated with diisobutyl phthalate co-treated with butylbenzyl phthalate] results in increased expression of MKI67 protein (PMID 40323316)
- [diethyl phthalate co-treated with Diethylhexyl Phthalate co-treated with diisononyl phthalate co-treated with Dibutyl Phthalate co-treated with diisobutyl phthalate co-treated with butylbenzyl phthalate] affects the expression of MLXIPL mRNA (PMID 39150890)
- [diethyl phthalate co-treated with Diethylhexyl Phthalate co-treated with diisononyl phthalate co-treated with Dibutyl Phthalate co-treated with diisobutyl phthalate co-treated with butylbenzyl phthalate] affects the expression of MME mRNA (PMID 39150890)
- [diethyl phthalate co-treated with Diethylhexyl Phthalate co-treated with diisononyl phthalate co-treated with Dibutyl Phthalate co-treated with diisobutyl phthalate co-treated with butylbenzyl phthalate] affects the expression of MPP2 mRNA (PMID 39150890)
- [diethyl phthalate co-treated with Diethylhexyl Phthalate co-treated with diisononyl phthalate co-treated with Dibutyl Phthalate co-treated with diisobutyl phthalate co-treated with butylbenzyl phthalate] affects the expression of MPZL2 mRNA (PMID 39150890)
- [diethyl phthalate co-treated with Diethylhexyl Phthalate co-treated with diisononyl phthalate co-treated with Dibutyl Phthalate co-treated with diisobutyl phthalate co-treated with butylbenzyl phthalate] affects the expression of MRGBP mRNA (PMID 39150890)
- [diethyl phthalate co-treated with Diethylhexyl Phthalate co-treated with diisononyl phthalate co-treated with Dibutyl Phthalate co-treated with diisobutyl phthalate co-treated with butylbenzyl phthalate] affects the expression of MRPL1 mRNA (PMID 39150890)
- [diethyl phthalate co-treated with Diethylhexyl Phthalate co-treated with diisononyl phthalate co-treated with Dibutyl Phthalate co-treated with diisobutyl phthalate co-treated with butylbenzyl phthalate] affects the expression of MTSS2 mRNA (PMID 39150890)
- [diethyl phthalate co-treated with Diethylhexyl Phthalate co-treated with diisononyl phthalate co-treated with Dibutyl Phthalate co-treated with diisobutyl phthalate co-treated with butylbenzyl phthalate] affects the expression of MTUS1 mRNA (PMID 39150890)
- [diethyl phthalate co-treated with Diethylhexyl Phthalate co-treated with diisononyl phthalate co-treated with Dibutyl Phthalate co-treated with diisobutyl phthalate co-treated with butylbenzyl phthalate] results in increased expression of MUC1 mRNA (PMID 40323316)
- [bisphenol A co-treated with Diethylhexyl Phthalate co-treated with Dibutyl Phthalate co-treated with butylbenzyl phthalate co-treated with diethyl phthalate co-treated with di-n-octyl phthalate co-treated with diisodecyl phthalate co-treated with diisononyl phthalate] results in increased expression of MVD mRNA (PMID 35739755)
- [diethyl phthalate co-treated with Diethylhexyl Phthalate co-treated with diisononyl phthalate co-treated with Dibutyl Phthalate co-treated with diisobutyl phthalate co-treated with butylbenzyl phthalate] affects the expression of MYO10 mRNA (PMID 39150890)
- [diethyl phthalate co-treated with Diethylhexyl Phthalate co-treated with diisononyl phthalate co-treated with Dibutyl Phthalate co-treated with diisobutyl phthalate co-treated with butylbenzyl phthalate] affects the expression of NAB2 mRNA (PMID 39150890)
- [diethyl phthalate co-treated with Diethylhexyl Phthalate co-treated with diisononyl phthalate co-treated with Dibutyl Phthalate co-treated with diisobutyl phthalate co-treated with butylbenzyl phthalate] affects the expression of NACAD mRNA (PMID 39150890)
- [diethyl phthalate co-treated with Diethylhexyl Phthalate co-treated with diisononyl phthalate co-treated with Dibutyl Phthalate co-treated with diisobutyl phthalate co-treated with butylbenzyl phthalate] affects the expression of NAIP1 mRNA (PMID 39150890)
- [diethyl phthalate co-treated with Diethylhexyl Phthalate co-treated with diisononyl phthalate co-treated with Dibutyl Phthalate co-treated with diisobutyl phthalate co-treated with butylbenzyl phthalate] affects the expression of NCALD mRNA (PMID 39150890)
- [diethyl phthalate co-treated with Diethylhexyl Phthalate co-treated with diisononyl phthalate co-treated with Dibutyl Phthalate co-treated with diisobutyl phthalate co-treated with butylbenzyl phthalate] affects the expression of NCEH1 mRNA (PMID 39150890)
- [bisphenol A co-treated with Diethylhexyl Phthalate co-treated with Dibutyl Phthalate co-treated with butylbenzyl phthalate co-treated with diethyl phthalate co-treated with di-n-octyl phthalate co-treated with diisodecyl phthalate co-treated with diisononyl phthalate] results in increased expression of NCF1 mRNA (PMID 35739755)
- [diethyl phthalate co-treated with Diethylhexyl Phthalate co-treated with diisononyl phthalate co-treated with Dibutyl Phthalate co-treated with diisobutyl phthalate co-treated with butylbenzyl phthalate] affects the expression of NCS1 mRNA (PMID 39150890)
- [diethyl phthalate co-treated with Diethylhexyl Phthalate co-treated with diisononyl phthalate co-treated with Dibutyl Phthalate co-treated with diisobutyl phthalate co-treated with butylbenzyl phthalate] affects the expression of NDN mRNA (PMID 39150890)
- [diethyl phthalate co-treated with Diethylhexyl Phthalate co-treated with diisononyl phthalate co-treated with Dibutyl Phthalate co-treated with diisobutyl phthalate co-treated with butylbenzyl phthalate] affects the expression of NDUFS1 mRNA (PMID 39150890)
- [bisphenol A co-treated with Diethylhexyl Phthalate co-treated with diethyl phthalate co-treated with diisononyl phthalate co-treated with di-n-octyl phthalate co-treated with Dibutyl Phthalate co-treated with butylbenzyl phthalate co-treated with diisodecyl phthalate] results in decreased expression of NFE2L2 mRNA (PMID 37364641)
- [diethyl phthalate co-treated with Dibutyl Phthalate co-treated with diisobutyl phthalate co-treated with Diethylhexyl Phthalate co-treated with butylbenzyl phthalate co-treated with diisononyl phthalate] results in increased expression of NFE2L2 mRNA (PMID 37021957)
- [diethyl phthalate co-treated with Diethylhexyl Phthalate co-treated with diisononyl phthalate co-treated with Dibutyl Phthalate co-treated with diisobutyl phthalate co-treated with butylbenzyl phthalate] affects the expression of NFE2L2 mRNA (PMID 39150890)
- diethyl phthalate results in decreased expression of and results in increased localization of NFE2L2 protein (PMID 37942807)
- [diethyl phthalate co-treated with Diethylhexyl Phthalate co-treated with diisononyl phthalate co-treated with Dibutyl Phthalate co-treated with diisobutyl phthalate co-treated with butylbenzyl phthalate] affects the expression of NFE2L3 mRNA (PMID 39150890)
- [diethyl phthalate co-treated with Diethylhexyl Phthalate co-treated with diisononyl phthalate co-treated with Dibutyl Phthalate co-treated with diisobutyl phthalate co-treated with butylbenzyl phthalate] affects the expression of NMRK1 mRNA (PMID 39150890)
- [diethyl phthalate co-treated with Diethylhexyl Phthalate co-treated with diisononyl phthalate co-treated with Dibutyl Phthalate co-treated with diisobutyl phthalate co-treated with butylbenzyl phthalate] affects the expression of NNAT mRNA (PMID 39150890)
- [diethyl phthalate co-treated with Diethylhexyl Phthalate co-treated with diisononyl phthalate co-treated with Dibutyl Phthalate co-treated with diisobutyl phthalate co-treated with butylbenzyl phthalate] affects the expression of NOL4 mRNA (PMID 39150890)
- [diethyl phthalate co-treated with Diethylhexyl Phthalate co-treated with diisononyl phthalate co-treated with Dibutyl Phthalate co-treated with diisobutyl phthalate co-treated with butylbenzyl phthalate] affects the expression of NOS2 mRNA (PMID 39150890)
- [diethyl phthalate co-treated with Diethylhexyl Phthalate co-treated with diisononyl phthalate co-treated with Dibutyl Phthalate co-treated with diisobutyl phthalate co-treated with butylbenzyl phthalate] affects the expression of NOTCH4 mRNA (PMID 39150890)
- [diethyl phthalate co-treated with Diethylhexyl Phthalate co-treated with diisononyl phthalate co-treated with Dibutyl Phthalate co-treated with diisobutyl phthalate co-treated with butylbenzyl phthalate] affects the expression of NPL mRNA (PMID 39150890)
- [diethyl phthalate co-treated with Diethylhexyl Phthalate co-treated with diisononyl phthalate co-treated with Dibutyl Phthalate co-treated with diisobutyl phthalate co-treated with butylbenzyl phthalate] affects the expression of NR1H4 mRNA (PMID 39150890)
- [diethyl phthalate co-treated with Dibutyl Phthalate co-treated with butylbenzyl phthalate co-treated with diisodecyl phthalate co-treated with bis(2-propylheptyl)phthalate co-treated with bisphenol A co-treated with 3,5,6-trichloro-2-pyridinol co-treated with 3-phenoxybenzoic acid co-treated with Dichlorodiphenyl Dichloroethylene] affects the expression of NR3C1 mRNA (PMID 32518293)
- [diethyl phthalate co-treated with Dibutyl Phthalate co-treated with butylbenzyl phthalate co-treated with diisodecyl phthalate co-treated with bis(2-propylheptyl)phthalate co-treated with bisphenol A co-treated with 3,5,6-trichloro-2-pyridinol co-treated with 3-phenoxybenzoic acid co-treated with Dichlorodiphenyl Dichloroethylene] results in decreased expression of NR3C2 mRNA (PMID 32518293)
- [diethyl phthalate co-treated with Diethylhexyl Phthalate co-treated with diisononyl phthalate co-treated with Dibutyl Phthalate co-treated with diisobutyl phthalate co-treated with butylbenzyl phthalate] affects the expression of NR4A1 mRNA (PMID 39150890)
- [diethyl phthalate co-treated with Diethylhexyl Phthalate co-treated with diisononyl phthalate co-treated with Dibutyl Phthalate co-treated with diisobutyl phthalate co-treated with butylbenzyl phthalate] affects the expression of NR4A2 mRNA (PMID 39150890)
- [diethyl phthalate co-treated with Diethylhexyl Phthalate co-treated with diisononyl phthalate co-treated with Dibutyl Phthalate co-treated with diisobutyl phthalate co-treated with butylbenzyl phthalate] affects the expression of NR4A3 mRNA (PMID 39150890)
- [diethyl phthalate co-treated with Diethylhexyl Phthalate co-treated with diisononyl phthalate co-treated with Dibutyl Phthalate co-treated with diisobutyl phthalate co-treated with butylbenzyl phthalate] affects the expression of NRBP2 mRNA (PMID 39150890)
